MNXR203133: reaction in the MetaNetX namespace

Reaction: UDP (MNXM1102128) + mogroside IIIX (MNXM1410708) + H(+) (MNXM1) = UDP-alpha-D-glucose (MNXM1364019) + mogroside IIE (MNXM747893)
Mass and charge balanced.
Compounds:
- UDP (MNXM1102128; chebi:58223), C9H11N2O12P2, charge -3, SMILES O=C1C=CN([C@@H]2O[C@H](COP(=O)([O-])OP(=O)([O-])[O-])[C@@H](O)[C@H]2O)C(=O)N1
- mogroside IIIX (MNXM1410708; chebi:229952), C48H82O19, charge 0, SMILES C[C@H](CC[C@@H](O[C@@H]1O[C@H](CO[C@@H]2O[C@H](CO)[C@@H](O)[C@H](O)[C@H]2O)[C@@H](O)[C@H](O)[C@H]1O)C(C)(C)O)[C@H]1CC[C@@]2(C)[C@@H]3CC=C4[C@@H](CC[C@H](O[C@@H]5O[C@H](CO)[C@@H](O)[C@H](O)[C@H]5O)C4(C)C)[C@]3(C)[C@H](O)C[C@]12C
- H(+) (MNXM1; mnx:PROTON), H, charge 1, SMILES [H+]
- UDP-alpha-D-glucose (MNXM1364019; chebi:58885), C15H22N2O17P2, charge -2, SMILES O=C1C=CN([C@@H]2O[C@H](COP(=O)([O-])OP(=O)([O-])O[C@H]3O[C@H](CO)[C@@H](O)[C@H](O)[C@H]3O)[C@@H](O)[C@H]2O)C(=O)N1
- mogroside IIE (MNXM747893; chebi:145198), C42H72O14, charge 0, SMILES C[C@H](CC[C@@H](O[C@@H]1O[C@H](CO)[C@@H](O)[C@H](O)[C@H]1O)C(C)(C)O)[C@H]1CC[C@@]2(C)[C@@H]3CC=C4[C@@H](CC[C@H](O[C@@H]5O[C@H](CO)[C@@H](O)[C@H](O)[C@H]5O)C4(C)C)[C@]3(C)[C@H](O)C[C@]12C

The same reaction in each source database:
- Rhea 80187: mogroside IIE + UDP-alpha-D-glucose = mogroside IIIX + UDP + H(+)
